Relations of Homo sapiens HTR3D in Comparative Toxicogenomics Database, through Pathway Commons

HTR3D is affected by aflatoxin B1 [PMID 27153756]; benzo[a]pyrene [PMID 27901495]; bisphenol A [PMID 31601247]; fulvestrant [PMID 31601247]; silicon dioxide [PMID 25895662]; sodium arsenite [PMID 24570342].